Glycophorin-A (gene GYPA, UniProt P02724, HMDBP14357); also called MN sialoglycoprotein, PAS-2, Sialoglycoprotein alpha

Organism: Homo sapiens
Specific function: Glycophorin A is the major intrinsic membrane protein of the erythrocyte. The N-terminal glycosylated segment, which lies outside the erythrocyte membrane, has MN blood group receptors. Appears to be important for the function of SLC4A1 and is required for high activity of SLC4A1. May be involved in translocation of SLC4A1 to the plasma membrane. Is a receptor for influenza virus. Is a receptor for Plasmodium falciparum erythrocyte-binding antigen 175 (EBA-175); binding of EBA-175 is dependent on sialic acid residues of the O-linked glycans. Appears to be a receptor for Hepatitis A virus (HAV).

Pathways:
Hematopoietic cell lineage (map04640); Malaria (map05144)

Gene Ontology:
Biological process: leukocyte migration
Cellular component: nucleoplasm; integral to plasma membrane; membrane; plasma membrane; cytosol
Molecular function: viral receptor activity; identical protein binding

References:
PMID 14702039, PMID 15815621, PMID 15489334, PMID 2734312, PMID 3456608, PMID 3196288, PMID 2216775, PMID 7798177, PMID 3809885, PMID 3345758, PMID 1059087, PMID 2386609, PMID 9082985, PMID 8953647, PMID 8286855, PMID 1611092, PMID 24275569, PMID 6166001, PMID 6940143, PMID 5350948, PMID 7040988, PMID 3624241, PMID 1463744, PMID 8009226, PMID 10912628, PMID 10926825, PMID 11402026, PMID 12813056, PMID 15313217, PMID 14604989, PMID 15331714, PMID 18380804, PMID 19438409, PMID 1421409, PMID 8245024, PMID 10354388, PMID 10827258